# UDP-N-acetyl-D-glucosamine + G00157 <=> UDP + G00162
KEGG reaction R05930

Equation
UDP-N-acetyl-D-glucosamine + G00157 <=> UDP + G00162

Pathways
Glycosaminoglycan biosynthesis - heparan sulfate / heparin (map00534)
Metabolic pathways (map01100)

Modules
Glycosaminoglycan biosynthesis, heparan sulfate backbone (M00059)

Enzymes
glucuronosyl-galactosyl-proteoglycan 4-alpha-N-acetylglucosaminyltransferase (EC 2.4.1.223)

Orthologs
alpha-1,4-N-acetylglucosaminyltransferase EXTL2 (EXTL2, K02369): human EXTL2
alpha-1,4-N-acetylglucosaminyltransferase EXTL3 (EXTL3, K02370): human EXTL3

Comment
EXTL2, EXTL3
Same as: R07397

Cross-references
RHEA: 16224
